ACADS, acyl-CoA dehydrogenase, C-2 to C-3 short chain (Homo sapiens)

Lipid-related gene in the LIPID MAPS Proteome Database (LMP001974). Gene ID 35. UniProt P16219.

Synonyms: ACAD3; SCAD
Map Location: 12q24.31
Summary: This gene encodes a tetrameric mitochondrial flavoprotein, which is a member of the acyl-CoA dehydrogenase family. This enzyme catalyzes the initial step of the mitochondrial fatty acid beta-oxidation pathway. Mutations in this gene have been associated with short-chain acyl-CoA dehydrogenase (SCAD) deficiency. Alternative splicing results in two variants which encode different isoforms. [provided by RefSeq, Oct 2014]
Similarity: Belongs to the acyl-CoA dehydrogenase family.
KEGG pathways: Carbon metabolism
Reactome pathways: Beta oxidation of butanoyl-CoA to acetyl-CoA; Beta oxidation of hexanoyl-CoA to butanoyl-CoA
GO function: acyl-CoA dehydrogenase activity (IEA); fatty-acyl-CoA binding (IEA); flavin adenine dinucleotide binding (IEA)
GO process: butyrate catabolic process (IEA); fatty acid beta-oxidation using acyl-CoA dehydrogenase (IEA); protein homotetramerization (IEA); response to glucocorticoid (IEA); response to starvation (IEA)
GO component: mitochondrial membrane (IEA)
Domains: Acyl-CoA dehydrogenase, conserved site; Acyl-CoA dehydrogenase/oxidase C-terminal; Acyl-CoA dehydrogenase/oxidase, N-terminal; Acyl-CoA dehydrogenase/oxidase, N-terminal and middle domain; Acyl-CoA oxidase/dehydrogenase, central domain